TNKS1BP1
Organism: Homo sapiens
Identifier: Q9C0C2
Protein name: CCR4-NOT transcription complex subunit 12

Regulation collected from pathway and interaction resources:
1. MAPK1 (Mitogen-activated protein kinase 1) acts on TNKS1BP1 [NetworKIN, SIGNOR, iPTMnet; PMID 17570479, 22028470]
2. ATM (Serine-protein kinase ATM) acts on TNKS1BP1 [SPIKE; PMID 17525332]
3. CDK2 (Cyclin-dependent kinase 2) acts on TNKS1BP1 [HPRD, NetworKIN, PhosphoSite, iPTMnet, phosphoELM; PMID 17570479]
4. AR (Androgen receptor) regulates transcription of TNKS1BP1 [HTRIdb; PMID 20610535]
5. E2F4 (Transcription factor E2F4) regulates transcription of TNKS1BP1 [HTRIdb; PMID 17531812]
6. Phosphorylation at Thr131 by MAPK1 [SIGNOR; PMID 22028470]
7. Phosphorylation at Ser435 by CDK2 [HPRD, PhosphoSite, phosphoELM]
8. Phosphorylation at Ser437 by CDK2 [HPRD, PhosphoSite]
9. Phosphorylation at Ser691 by CDK2 [HPRD, KEA, PhosphoSite, phosphoELM; PMID 17570479]
10. Phosphorylation at Thr1032 by MAPK1 [SIGNOR; PMID 22028470]
11. Binding partners, no direction known: CNOT6L [HINT, IntAct; PMID 17452450, 33961781]; FHL2 [HINT, IntAct; PMID 33787085, 33961781]; TNKS [ELM, HINT, HPRD, LMPID, Lit-BM-17; PMID 12080061, 11854288]; TNKS2 [ELM, HINT, HPRD, IntAct, LMPID, Lit-BM-17; PMID 12080061, 11854288, 22153077]; TOB1 [IntAct, SPIKE; PMID 18377426]

Intercellular roles and location: intracellular